# L-threo-Tetrahydrobiopterin
KEGG compound C20264

Properties:
  Formula: C9H15N5O3
  Exact mass: 241.1175
  Mol weight: 241.25

Reactions:
  L-threo-Tetrahydrobiopterin + 2 NADP+ <=> 6-Pyruvoyltetrahydropterin + 2 NADPH + 2 H+ (R09990, EC 1.1.1.325)

Pathways:
  Folate biosynthesis (map00790)
  Metabolic pathways (map01100)
  Biosynthesis of cofactors (map01240)

Modules:
  L-threo-Tetrahydrobiopterin biosynthesis, GTP => L-threo-BH4 (M00843)

Cross-references:
  PubChem: 163312004
